aquaporin TIP
KEGG ortholog K09873
Symbol: TIP

## Functional classification
* KEGG Orthology (KO) > Brite Hierarchies > Protein families: signaling and cellular processes > Transporters
* Transporters > Other transporters > Aquaporins and small neutral solute transporters > Aquaporins

## Genes in model organisms
* Arabidopsis thaliana (thale cress): BETA-TIP, TIP3;1, TIP4;1, GAMMA-TIP, DELTA-TIP, TIP2, TIP5;1, TIP1;3, TIP2;2, TIP2;3
* Oryza sativa japonica (Japanese rice): 4324276, OsTIP4, OsTIP1, OsTIP2, AQP, OsTIP3, TIP5;1

## Cross-references
* GO: 0015250
* TC: 1.A.8.10

## References
* Chaumont F et al. Characterization of a maize tonoplast aquaporin expressed in zones of cell division and elongation. Plant Physiol 117:1143-52 (1998) PMID:9701570
